tetrahydrofolate biosynthesis

4 reactions in ModelSEED biochemistry, ordered through shared intermediates.

1. 5,6,7,8-tetrahydrofolate:NADP+ oxidoreductase (rxn00686): NADP + Tetrahydrofolate <=> NADPH + H+ + Dihydrofolate. EC 1.5.1.3; dG'0 4.5 +/- 1.5 kcal/mol (openTECR)
2. 7,8-dihydropteroate:L-glutamate ligase (ADP-forming) (rxn01603): ATP + L-Glutamate + Dihydropteroate <=> ADP + Phosphate + H+ + Dihydrofolate. EC 6.3.2.12, 6.3.2.17
3. 2-amino-4-hydroxy-6-hydroxymethyl-7,8-dihydropteridine-diphosphate:4-aminobenzoate 2-amino-4-hydroxydihydropteridine-6-methenyltransferase (rxn02201): ABEE + 2-Amino-4-hydroxy-6-hydroxymethyl-7-8-dihydropteridinediphosphate => PPi + Dihydropteroate. EC 2.5.1.15
4. unnamed reaction (rxn41508): NADP + THF-GLU-N <=> NADPH + H+ + DIHYDROFOLATE-GLU-N. EC 1.5.1.3

Classes: Folate Biosynthesis; Vitamin Biosynthesis; Cofactor, Prosthetic Group, Electron Carrier, and Vitamin Biosynthesis

Contained in: superpathway of tetrahydrofolate biosynthesis; superpathway of tetrahydrofolate biosynthesis and salvage; superpathway of chorismate metabolism